Atr (MGI:MGI:108028)
GO-CAM causal activity model. Organism: Mus musculus.

Annotated activities:
- Atr has MutLalpha complex binding [sequence orthology: GO_REF:0000008]
- Atr has MutSalpha complex binding [sequence orthology: GO_REF:0000008]
- Atr acts causally upstream of or within chromosome organization [mutant phenotype: PMID 10691732]
- Atr acts causally upstream of or within protein phosphorylation [direct assay: PMID 15364958]
- Atr acts causally upstream of or within regulation of protein binding [direct assay: PMID 15983387]
- Atr acts causally upstream of or within DNA damage checkpoint signaling [mutant phenotype: PMID 12937170]
- Atr acts causally upstream of or within DNA damage response [direct assay: PMID 15983387]
- Atr acts causally upstream of or within DNA repair [direct assay: PMID 15364958]
- Atr acts causally upstream of or within embryo implantation [mutant phenotype: PMID 10691732]
- Atr has protein kinase activity [author statement supported by traceable reference: PMID 15604234]
Other statements:
- Atr (located in XY body (part of spermatocyte)) [direct assay: PMID 18316482]
- Atr (located in XY body (part of spermatocyte; existence overlaps pachytene)) [direct assay: PMID 31839538]
- Atr (located in nucleus (part of spermatocyte; existence overlaps leptotene; existence overlaps zygotene)) [direct assay: PMID 31839538]
- Atr (located in nucleus) [author statement supported by traceable reference: PMID 15604234]